Metabolism of paracetamol glucuronidation by UDP-glucuronosyltransferase (UGT) and sulphation by sulphotransferase (SULT) are major metabolic pathways, and oxidation by cytochrome P450-2E1 (CYP2E1) is a minor metabolic pathway
Effects of imatinib mesylate on the pharmacokinetics of paracetamol (acetaminophen) in Korean patients with chronic myelogenous leukaemia. Dong-Wook Kim, et al. Br J Clin Pharmacol. 2011 Feb;71(2):199-206. PMC3040540, F1
